EC 4.1.1.1: pyruvate decarboxylase (BRENDA) (part 4 of 7)
Reaction: a 2-oxo carboxylate = an aldehyde + CO2

Liu, S.; Dien, B.S.; Nichols, N.N.; Bischoff, K.M.; Hughes, S.R.; Cotta, M.A. Coexpression of pyruvate decarboxylase and alcohol dehydrogenase genes in Lactobacillus brevis (2007), FEMS Microbiol. Lett., 274, 291-297.
Organisms: Sarcina ventriculi
Protein: gene pdc
Natural substrates and products: pyruvate -> acetaldehyde + CO2
Substrates and products: pyruvate + acetaldehyde -> acetoin + CO2 (carboligation reaction); pyruvate + benzaldehyde -> (R)-phenylacetylcarbinol + CO2 (carboligation reaction)
Cofactors: thiamine diphosphate
Variants: engineering of Lactobacillus brevis strain ATCC367 to express Sarcina ventriculi pyruvate decarboxylase and Lactobacillus brevis alcohol dehydrogenase genes in order to increase ethanol fermentation from biomass-derived residues, the engineered strain is termed bbc03, overview
Subunits: x * 58000, recombinant enzyme, SDS-PAGE
Molecular weight: 58000 Da (x * 58000, recombinant enzyme, SDS-PAGE)
pH optimum: 6.5 (assay at)
Temperature optimum: 25 °C (assay at)
Cloning: gene pdc, co-expression with Lactobacillus brevis alcohol dehydrogenase in Lactobacillus brevis strain ATCC367 using a Gram-positive promoter, co-expression of both enzymes in Escherichia coli NZN111, a fermentative defective strain incapable of growing anaerobically, restores anaerobic growth and confers ethanol production
Application: synthesis (the enzyme is useful in ethanol production in bacterial coupled systems, overview)
Names used: PDC

Gunawan, C.; Satianegara, G.; Chen, A.K.; Breuer, M.; Hauer, B.; Rogers, P.L.; Rosche, B. Yeast pyruvate decarboxylases: variation in biocatalytic characteristics for (R)-phenylacetylcarbinol production (2007), FEMS Yeast Res., 7, 33-39.
Organisms: Candida tropicalis, Candida tropicalis LU57, Cyberlindnera jadinii, Cyberlindnera jadinii UNSW 70940, Kluyveromyces marxianus, Kluyveromyces marxianus UNSW 510700, Saccharomyces cerevisiae, Saccharomyces cerevisiae UNSW 102200
Natural substrates and products: the enzyme also performs carboligation reactions [Cyberlindnera jadinii, Saccharomyces cerevisiae, Candida tropicalis, Kluyveromyces marxianus, Saccharomyces cerevisiae UNSW 102200, Kluyveromyces marxianus UNSW 510700, Candida tropicalis LU57, Cyberlindnera jadinii UNSW 70940]; pyruvate -> acetaldehyde + CO2 [Cyberlindnera jadinii, Saccharomyces cerevisiae, Candida tropicalis, Kluyveromyces marxianus, Saccharomyces cerevisiae UNSW 102200, Kluyveromyces marxianus UNSW 510700, Candida tropicalis LU57, Cyberlindnera jadinii UNSW 70940]; pyruvate + acetaldehyde -> acetoin + CO2 [Cyberlindnera jadinii, Saccharomyces cerevisiae, Candida tropicalis, Kluyveromyces marxianus, Saccharomyces cerevisiae UNSW 102200, Kluyveromyces marxianus UNSW 510700, Candida tropicalis LU57, Cyberlindnera jadinii UNSW 70940]; pyruvate + benzaldehyde -> (R)-phenylacetylcarbinol + CO2 (stereospecific reaction, optimization of the biotransformation assay method) [Cyberlindnera jadinii, Saccharomyces cerevisiae, Candida tropicalis, Kluyveromyces marxianus, Saccharomyces cerevisiae UNSW 102200, Kluyveromyces marxianus UNSW 510700, Candida tropicalis LU57, Cyberlindnera jadinii UNSW 70940]
Cofactors: thiamine diphosphate [Cyberlindnera jadinii, Saccharomyces cerevisiae, Candida tropicalis, Kluyveromyces marxianus]
Specific activity: (R)-phenylacetylcarbinol production rate [Cyberlindnera jadinii, Saccharomyces cerevisiae, Candida tropicalis, Kluyveromyces marxianus]
Temperature optimum: 30 °C (in vivo assay at) [Cyberlindnera jadinii, Saccharomyces cerevisiae, Candida tropicalis, Kluyveromyces marxianus]
Stability: half-life of 3 days for both crude enzyme extract and 2 days for whole cell biomass preparations in presence of 50 mM benzaldehyde at 22°C [Kluyveromyces marxianus]; half-life of 5 days for both crude enzyme extract and 3.5 days for whole cell biomass preparations in presence of 50 mM benzaldehyde at 22°C [Saccharomyces cerevisiae]; half-life of 7 days for both crude enzyme extract and whole cell biomass preparations in presence of 50 mM benzaldehyde at 22°C, half-life of nearly 2 weeks for crude enzyme extract and slightly longer for whole cell biomass in absence of benzaldehyde [Cyberlindnera jadinii]
Storage: half-life of 3 days for crude enzyme extract and less than 1 day for whole cell biomass in absence or presence of benzaldehyde at 22°C [Candida tropicalis]
Application: synthesis (Candida utilis PDC is a stable and high productivity enzyme for the production (R)-phenylacetylcarbinol, a pharmaceutical precursor) [Cyberlindnera jadinii]; synthesis (PDC is useful for the production (R)-phenylacetylcarbinol, a pharmaceutical precursor) [Saccharomyces cerevisiae, Candida tropicalis, Kluyveromyces marxianus]
Names used: PDC [Cyberlindnera jadinii, Saccharomyces cerevisiae, Candida tropicalis, Kluyveromyces marxianus]

Belinchon, M.M.; Gancedo, J.M. Different signalling pathways mediate glucose induction of SUC2, HXT1 and pyruvate decarboxylase in yeast (2007), FEMS Yeast Res., 7, 40-47.
Organisms: Saccharomyces cerevisiae
Natural substrates and products: pyruvate -> acetaldehyde + CO2 (regulation, glucose sensors Gpr1, Snf3 and Rgt2 are not involved, mutational analysis, overview)
Substrates and products: pyruvate -> acetaldehyde + CO2
Cofactors: thiamine diphosphate
Activators (+): glucose induces the enzyme not through a single signalling pathway, but involving several pathways, glucose sensors Gpr1, Snf3 and Rgt2 are not required, mutational analysis, overview
pH optimum: 6 (assay at)
Names used: PDC

Agarwal, S.; Kapoor, A.; Lakshmi, O.S.; Grover, A. Production and phenotypic analysis of rice transgenics with altered levels of pyruvate decarboxylase and alcohol dehydrogenase proteins (2007), Plant Physiol. Biochem., 45, 637-646.
Organisms: Oryza sativa
Protein: PDC2 (A2XFI3) (cultivar Pusa Basmati 1, genes pdc1 and pdc2, pdc gene family)
Natural substrates and products: pyruvate -> acetaldehyde + CO2 (Pdc is involved in the operation of ethanolic fermentation pathway that appears to correlate to an extent with anoxia tolerance in plants, overview)
Substrates and products: pyruvate -> acetaldehyde + CO2
Cofactors: thiamine diphosphate
Metals and ions: Mg2+
Activators (+): induction of pdc1 is possibly a longterm response and pdc2 a short term response
Source tissue: leaf; root; seedling; shoot
Variants: production and phenotypic analysis of rice transgenics with altered levels of pyruvate decarboxylase protein, Pdc overexpressing rice transgenics at early seedling stage under unstressed control growth conditions showed slight, consistent advantage in root vigour as compared to that of wild-type seedlings, overview
Subunits: x * 64000, alpha-subunit + x * 62000, beta-subunit
Molecular weight: 62000 Da (x * 64000, alpha-subunit + x * 62000, beta-subunit); 64000 Da (x * 64000, alpha-subunit + x * 62000, beta-subunit)
Crystal structure: overexpression and downregulation of pdcI in transgenic Oryza sativa plants, pattern of expression, the alpha-subunit is encoded by pdc2 and that beta-subunit is encoded by pdc1
Cloning: induction of pdc1 is possibly a longterm response and pdc2 a short term response, expression analysis of genes pdc1 and pdc2 in shoots of wild-type and recombinant seedlings, expression of mutant genes in calli of cultivar Pusa Basmati 1 via Agrobacterium tumefaciens strain EHA105 transformation
Names used: PDC

Fredlund, E.; Beerlage, C.; Melin, P.; Schnuerer, J.; Passoth, V. Oxygen and carbon source-regulated expression of PDC and ADH genes in the respiratory yeast Pichia anomala (2006), Yeast, 23, 1137-1149.
Organisms: Wickerhamomyces anomalus
Protein: pdc1 (Q659I2) (i.e. Candida pelliculosa or Hansenula anomala, diploid type strain NRRL-Y-366, haploid strain NRRL-Y-366-8, gene pdc1)
Natural substrates and products: pyruvate -> acetaldehyde + CO2 (enzyme expression is regulated by hypoxia and carbon source but posttranscriptional regulation may play a major role in regulating the metabolic flux)
Substrates and products: pyruvate -> acetaldehyde + CO2
Cofactors: thiamine diphosphate
Metals and ions: Mg2+
Activators (+): PDC1 is expressed during aerobic growth on glucose and is upregulated 4fold in response to oxygen limitation, PDC1 expression is lower in cells grown on ethanol and succinate than on glucose and is up regulated 2-4fold, respectively, after glucose addition
Localisation: cytoplasm
Cloning: gene pdc1, DNA and amino acid sequence determination and analysis, cloning of the flanking regions, expression analysis, enzyme expression is regulated by hypoxia and carbon source but posttranscriptional regulation may play a major role in regulating the metabolic flux, PDC1 is expressed during aerobic growth on glucose and is upregulated 4fold in response to oxygen limitation, PDC1 expression is lower in cells grown on ethanol and succinate than on glucose and is up regulated 2-4fold, respectively, after glucose addition
Names used: PDC1

Hemschemeier, A.; Jacobs, J.; Happe, T. Biochemical and physiological characterization of the pyruvate formate-lyase Pfl1 of Chlamydomonas reinhardtii, a typically bacterial enzyme in a eukaryotic alga (2008), Eukaryot. Cell, 7, 518-526.
Organisms: Chlamydomonas reinhardtii
Substrates and products: pyruvate -> acetaldehyde + CO2
Cofactors: thiamine diphosphate
Molecular weight: 65000 Da (SDS-PAGE)
Names used: PDC

Couldwell, D.L.; Dunford, R.; Kruger, N.J.; Lloyd, D.C.; Ratcliffe, R.G.; Smith, A.M. Response of cytoplasmic pH to anoxia in plant tissues with altered activities of fermentation enzymes: application of methyl phosphonate as an NMR pH probe (2009), Ann. Bot., 103, 249-258.
Organisms: Nicotiana tabacum, Solanum tuberosum
Protein: variant Samsun [Nicotiana tabacum]; vatiant Desiree [Solanum tuberosum]
Substrates and products: pyruvate -> acetaldehyde + CO2 [Solanum tuberosum, Nicotiana tabacum]
Cofactors: thiamine diphosphate [Solanum tuberosum, Nicotiana tabacum]
Source tissue: leaf [Nicotiana tabacum]; tuber [Solanum tuberosum]
Cloning: expressed in leaves of the Nicotiana tabacum transgenic line 9204-X [Nicotiana tabacum]
Names used: PDC [Solanum tuberosum, Nicotiana tabacum]

Pena-Fronteras, J.T.; Villalobos, M.C.; Baltazar, A.M.; Merca, F.E.; Ismail, A.M.; Johnson, D.E. Adaptation to flooding in upland and lowland ecotypes of Cyperus rotundus, a troublesome sedge weed of rice: tuber morphology and carbohydrate metabolism (2009), Ann. Bot., 103, 295-302.
Organisms: Cyperus rotundus
Substrates and products: pyruvate -> acetaldehyde + CO2
Cofactors: thiamine diphosphate
Metals and ions: Mg2+ (required for activity)
Activators (+): PDC activity in lowland and upland Cyperus rotundus tubers collected from several locations increases significantly when both ecotypes are subjected to hypoxia for 24 h following germination
Source tissue: root; tuber
Names used: PDC

Cholet, O.; Henaut, A.; Hebert, A.; Bonnarme, P. Transcriptional analysis of L-methionine catabolism in the cheese-ripening yeast Yarrowia lipolytica in relation to volatile sulfur compound biosynthesis (2008), Appl. Environ. Microbiol., 74, 3356-3367.
Organisms: Yarrowia lipolytica
Substrates and products: pyruvate -> acetaldehyde + CO2
Cofactors: thiamine diphosphate (dependent on)

Stevenson, B.J.; Liu, J.W.; Ollis, D.L. Directed evolution of yeast pyruvate decarboxylase 1 for attenuated regulation and increased stability (2008), Biochemistry, 47, 3013-3025.
Organisms: Saccharomyces cerevisiae
Substrates and products: pyruvate -> acetaldehyde + CO2
Cofactors: thiamine diphosphate
Inhibitors (-): phosphate (competitive inhibition)
Ki: 14.7 mM for phosphate (wild type enzyme, at pH 6.0 and 30°C); 14.7 mM for phosphate (native enzyme, at pH 6.0 and 30°C); 51 mM for phosphate (mutant enzyme A143T/T156A/Q367H/N396I/K478R, at pH 6.0 and 30°C)
Variants: A143T/T156A/Q367H/N396I/K478R (mutant shows improved activity for 1 mM pyruvate at pH 7.5 in the presence of phosphate, has the substrate concentration required for half-saturation reduced by almost 3fold at pH 7.5 and the phosphate inhibition reduced by 4fold at pH 6.0 compared to the wild type enzyme, the mutant can be activated by pyruvate more easily than the native enzyme); A143T/T156A/Q367H/N396I/K478R (the mutant shows improved activity for 1 mM pyruvate at pH 7.5 in the presence of phosphate. In comparison with native Pdc1, the mutant has the substrate concentration required for half-saturation reduced by almost 3fold at pH 7.5 and the phosphate inhibition reduced by 4fold at pH 6.0, the apparent cooperativity for pyruvate is also reduced since it is activated by pyruvate more easily than the native enzyme)
pH optimum: 6-6.6
Temperature optimum: 30 °C (native Pdc1 performs optimally at 30°C in 1 mM pyruvate); 30 °C (the optimal temperature for Pdc1 activity is dependent upon pyruvate concentration, in 1 mM pyruvate, native Pdc1 performs optimally at 30°C); 45 °C (native activity peaks at 45°C in 25 mM pyruvate); 45 °C (the optimal temperature for Pdc1 activity is dependent upon pyruvate concentration, in 25 mM pyruvate, native activity peaks at 45?C)
pH stability: 4.9-7.5 (the kcat for native Pdc1 is maximal between pH 6 and pH 6.6, dropping gradually as pH increases to 7.5 and falling rapidly as pH decreases to 4.9)
Thermal stability: 45-65 °C (the activity of native Pdc1 decreases with increasing temperature from 45°C and is completely abolished at 65°C, the temperature at which half of the native Pdc1 activity is irreversibly lost in 5 min is at 52.6°C); 52.6 °C (50% activity is lost after 5 min at 52.6°C)
Stability: native Pdc1 activity is not altered by a His-tag; with about 1 mM pyruvate, native Pdc1 only reaches a stable reaction rate after exposure to pyruvate for 1 min, the N-terminal His tag has no influence on activity of native Pdc1
Storage: -70°C, 10 mM PIPES at pH 6.5 with 1 mM dithiothreitol, 1 mM MgCl2, and 0.1 mM thiamine diphosphate, several weeks, no loss of activity
Cloning: expressed in Escherichia coli BL21(DE3)RecA- cells; expressed in Escherichia coli strain BL21(DE3)RecA-
Purification: HiTrap chelating column chromatography; HiTrap Ni2+ chelating HP column chromatography
Names used: PDC1; pyruvate decarboxylase 1

Orencio-Trejo, M.; Flores, N.; Escalante, A.; Hernandez-Chavez, G.; Bolivar, F.; Gosset, G.; Martinez, A. Metabolic regulation analysis of an ethanologenic Escherichia coli strain based on RT-PCR and enzymatic activities (2008), Biotechnol. Biofuels, 1(1), 8.
Organisms: Zymomonas mobilis
Substrates and products: pyruvate -> acetaldehyde + CO2
Cofactors: thiamine diphosphate
Activators (+): high glycolytic and ethanologenic fluxes correlate with enhanced transcription and enzymatic activity levels of PDC
Cloning: expressed in Escherichia coli strains CCE14 and KO11
Names used: PDC

Yun, H.; Kim, B. Enzymatic production of (R)-phenylacetylcarbinol by pyruvate decarboxylase from Zymomonas mobilis (2008), Biotechnol. Bioprocess Eng., 13, 372-376.
Organisms: Zymomonas mobilis
Substrates and products: benzaldehyde + pyruvate => (1R)-phenylacetylcarbinol + CO2; pyruvate => acetaldehyde + CO2
Cofactors: thiamine diphosphate
Metals and ions: Mg2+ (required for activity)
Inhibitors (-): benzaldehyde (after a 20 h incubation with 30 mM benzaldehyde, the residual activity is 84% of the initial activity, enzyme stability dramatically decreases in the presence of 200 mM benzaldehyde (27% residual activity after 3 h incubation))
Variants: W329M (the carboligase activity of the mutant is 2.8% as high as the decarboxylase activity which is about 10fold higher than the wild type enzyme)
pH optimum: 5.5 (for decarboxylation); 6.5 (for carboligation)
Cloning: expressed in Escherichia coli strain BL21
Names used: PDC

Thompson, A.H.; Studholme, D.J.; Green, E.M.; Leak, D.J. Heterologous expression of pyruvate decarboxylase in Geobacillus thermoglucosidasius (2008), Biotechnol. Lett., 30, 1359-1365.
Organisms: Zymomonas mobilis
Natural substrates and products: pyruvate -> acetaldehyde + CO2
Cofactors: thiamine diphosphate
Molecular weight: 60800 Da (gel filtration)
Cloning: expressed in Geobacillus thermoglucosidasius; expressed in Geobacillus thermoglucosidasius strain TN
Names used: PDC; pyruvate decarboxylase

Gunawan, C.; Breuer, M.; Hauer, B.; Rogers, P.L.; Rosche, B. Improved (R)-phenylacetylcarbinol production with Candida utilis pyruvate decarboxylase at decreased organic to aqueous phase volume ratios (2008), Biotechnol. Lett., 30, 281-286.
Organisms: Cyberlindnera jadinii, Cyberlindnera jadinii UNSW70940
Substrates and products: benzaldehyde + pyruvate + H+ => (1R)-phenylacetylcarbinol + CO2 [Cyberlindnera jadinii, Cyberlindnera jadinii UNSW70940]; pyruvate -> acetaldehyde + CO2 [Cyberlindnera jadinii, Cyberlindnera jadinii UNSW70940]
Cofactors: thiamine diphosphate [Cyberlindnera jadinii]
Purification: partial purification by acetone precipitation [Cyberlindnera jadinii]
Names used: PDC [Cyberlindnera jadinii]

Wang, Z.; Chen, M.; Xu, Y.; Li, S.; Lu, W.; Ping, S.; Zhang, W.; Lin, M. An ethanol-tolerant recombinant Escherichia coli expressing Zymomonas mobilis pdc and adhB genes for enhanced ethanol production from xylose (2008), Biotechnol. Lett., 30, 657-663.
Organisms: Zymomonas mobilis
Substrates and products: pyruvate -> acetaldehyde + CO2
Cofactors: thiamine diphosphate
Molecular weight: 60000 Da (SDS-PAGE)
Cloning: expressed in the ethanol-tolerant Escherichia coli mutant ET1bc
Names used: PDC

Tylicki, A.; Ziolkowska, G.; Bolkun, A.; Siemieniuk, M.; Czerniecki, J.; Nowakiewicz, A. Comparative study of the activity and kinetic properties of malate dehydrogenase and pyruvate decarboxylase from Candida albicans, Malassezia pachydermatis, and Saccharomyces cerevisiae (2008), Can. J. Microbiol., 54, 734-741.
Organisms: Candida albicans, no activity in Malassezia pachydermatis, Saccharomyces cerevisiae
Substrates and products: pyruvate -> acetaldehyde + CO2 [Saccharomyces cerevisiae, Candida albicans]
Cofactors: thiamine diphosphate (0.1 mM, required for activity) [Saccharomyces cerevisiae, Candida albicans]
KM: 0.8 mM for pyruvate [Candida albicans]; 2.29 mM for pyruvate [Saccharomyces cerevisiae]
Names used: PDC [Saccharomyces cerevisiae, Candida albicans]

Ishchuk, O.P.; Voronovsky, A.Y.; Stasyk, O.V.; Gayda, G.Z.; Gonchar, M.V.; Abbas, C.A.; Sibirny, A.A. Overexpression of pyruvate decarboxylase in the yeast Hansenula polymorpha results in increased ethanol yield in high-temperature fermentation of xylose (2008), FEMS Yeast Res., 8, 1164-1174.
Organisms: Kluyveromyces lactis, Kluyveromyces lactis CBS 2359
Substrates and products: pyruvate -> acetaldehyde + CO2 [Kluyveromyces lactis, Kluyveromyces lactis CBS 2359]
Cofactors: thiamine diphosphate [Kluyveromyces lactis]
Cloning: expressed in Hansenula polymorpha [Kluyveromyces lactis]; expressed in Hansenula polymorpha strain NCYC495 leu1-1 [Kluyveromyces lactis]
Names used: PDC [Kluyveromyces lactis]

Villatoro, C.; Echeverria, G.; Graell, J.; Lopez, M.L.; Lara, I. Long-term storage of Pink Lady apples modifies volatile-involved enzyme activities: consequences on production of volatile esters (2008), J. Agric. Food Chem., 56, 9166-9174.
Organisms: Malus domestica
Protein: cultivar Pink Lady
Substrates and products: pyruvate -> acetaldehyde + CO2
Cofactors: thiamine diphosphate
Source tissue: fruit
Names used: PDC

Park, H.; Hwang, Y.S. Genome-wide transcriptional responses to sulfite in Saccharomyces cerevisiae (2008), J. Microbiol., 46, 542-548.
Organisms: Saccharomyces cerevisiae
Substrates and products: pyruvate -> acetaldehyde + CO2
Cofactors: thiamine diphosphate
Names used: Pdc1p (major isozyme of pyruvate decarboxylase)

Huerta-Beristain, G.; Utrilla, J.; Hernandez-Chavez, G.; Bolivar, F.; Gosset, G.; Martinez, A. Specific ethanol production rate in ethanologenic Escherichia coli strain KO11 is limited by pyruvate decarboxylase (2008), J. Mol. Microbiol. Biotechnol., 15, 55-64.
Organisms: Zymomonas mobilis
Substrates and products: pyruvate -> acetaldehyde + CO2; pyruvate => acetaldehyde + CO2
Cofactors: thiamine diphosphate
Activators (+): PDC activity in KO11 is limiting and hence positively controls the flux to ethanol formation, since a 7fold amplification of its activity causes a 1.3fold increase into the ethanol flux, increased PDC activity stimulates glucose and xylose consumption rates
Cloning: expressed in Escherichia coli strain KO11
Names used: PDC

Erixon, K.M.; Dabalos, C.L.; Leeper, F.J. Synthesis and biological evaluation of pyrophosphate mimics of thiamine pyrophosphate based on a triazole scaffold (2008), Org. Biomol. Chem., 6, 3561-3572.
Organisms: Zymomonas mobilis
Substrates and products: pyruvate -> acetaldehyde + CO2
Cofactors: thiamine diphosphate (dependent on)
Inhibitors (-): ([2-[1-(4-amino-2-methylpyrimidin-5-ylmethyl)-1H-[1,2,3]triazol-4-yl]ethoxy]hydroxyphosphoryldifluoromethyl)phosphonic acid; ([2-[1-(4-amino-2-methylpyrimidin-5-ylmethyl)-1H-[1,2,3]triazol-4-yl]ethoxy]hydroxyphosphorylmethyl) phosphonic acid; 2-[1-(4-amino-2-methylpyrimidin-5-ylmethyl)-1H-[1,2,3]triazol-4-yl]ethanol; 2-[1-(4-amino-2-methylpyrimidin-5-ylmethyl)-1H-[1,2,3]triazol-4-yl]ethyl diphosphate; 2-[1-(4-amino-2-methylpyrimidin-5-ylmethyl)-5-methyl-1H-[1,2,3]triazol-4-yl]ethyl diphosphate; mono(2-[1-(4-amino-2-methylpyrimidin-5-ylmethyl)-1H-[1,2,3]triazol-4-yl]ethyl) iminodiacetate; mono[2-[1-(4-amino-2-methylpyrimidin-5-ylmethyl)-1H-[1,2,3]triazol-4-yl]ethyl] malonate; N-([2-[1-(4-amino-2-methylpyrimidin-5-ylmethyl)-1H-[1,2,3]triazol-4-yl]ethoxy]sulfonyl)phosphoramidic acid; O-2-[1-(4-amino-2-methylpyrimidin-5-ylmethyl)-1H-[1,2,3]triazol-4-yl]ethyl sulfamate
Ki: 0.00000002 mM for 2-[1-(4-amino-2-methylpyrimidin-5-ylmethyl)-5-methyl-1H-[1,2,3]triazol-4-yl]ethyl diphosphate; 0.00000003 mM for 2-[1-(4-amino-2-methylpyrimidin-5-ylmethyl)-1H-[1,2,3]triazol-4-yl]ethyl diphosphate; 0.00000095 mM for ([2-[1-(4-amino-2-methylpyrimidin-5-ylmethyl)-1H-[1,2,3]triazol-4-yl]ethoxy]hydroxyphosphoryldifluoromethyl)phosphonic acid; 0.0000012 mM for ([2-[1-(4-amino-2-methylpyrimidin-5-ylmethyl)-1H-[1,2,3]triazol-4-yl]ethoxy]hydroxyphosphorylmethyl) phosphonic acid; 0.00014 mM for N-([2-[1-(4-amino-2-methylpyrimidin-5-ylmethyl)-1H-[1,2,3]triazol-4-yl]ethoxy]sulfonyl)phosphoramidic acid; 0.008 mM for O-2-[1-(4-amino-2-methylpyrimidin-5-ylmethyl)-1H-[1,2,3]triazol-4-yl]ethyl sulfamate; 0.3 mM for 2-[1-(4-amino-2-methylpyrimidin-5-ylmethyl)-1H-[1,2,3]triazol-4-yl]ethanol; 0.4 mM for mono[2-[1-(4-amino-2-methylpyrimidin-5-ylmethyl)-1H-[1,2,3]triazol-4-yl]ethyl] malonate; 0.4 mM for mono(2-[1-(4-amino-2-methylpyrimidin-5-ylmethyl)-1H-[1,2,3]triazol-4-yl]ethyl) iminodiacetate
Names used: PDC

Ponce-Valadez, M.; Watkins, C.B. Fermentation and malate metabolism in response to elevated CO2 concentrations in two strawberry cultivars (2008), Physiol. Plant., 134, 121-133.
Organisms: Fragaria x ananassa
Protein: cultivars Jewel and Cavendish
Substrates and products: pyruvate -> acetaldehyde + CO2
Cofactors: thiamine diphosphate
Activators (+): CO2 (PDC activity increases when fruit is treated with 20% CO2 than when fruit is stored in air)
Source tissue: fruit
Names used: PDC

Taylor, M.P.; Esteban, C.D.; Leak, D.J. Development of a versatile shuttle vector for gene expression in Geobacillus spp. (2008), Plasmid, 60, 45-52.
Organisms: Zymobacter palmae
Substrates and products: pyruvate -> acetaldehyde + CO2
Cofactors: thiamine diphosphate (1.5 mM, required for activity)
Cloning: expressed in Geobacillus thermoglucosidasius
Names used: PDC

Villatoro, C.; Altisent, R.; Echeverria, G.; Graell, J.; Lopez, M.L.; Lara, I. Changes in biosynthesis of aroma volatile compounds during on-tree maturation of Pink Lady apples (2008), Postharvest Biol. Technol., 47, 286-295.
Organisms: Malus domestica
Protein: cultivar Pink Lady
Substrates and products: pyruvate -> acetaldehyde + CO2
Cofactors: thiamine diphosphate
Activators (+): enhanced PDC activity is observed in the skin tissue of fruit at early maturity stages
Source tissue: fruit
Names used: PDC

Pereira, Y.; Lagniel, G.; Godat, E.; Baudouin-Cornu, P.; Junot, C.; Labarre, J. Chromate causes sulfur starvation in yeast (2008), Toxicol. Sci., 106, 400-412.
Organisms: Saccharomyces cerevisiae
Protein: strains S288C, YPH98, and W303-1A
Substrates and products: pyruvate -> acetaldehyde + CO2
Cofactors: thiamine diphosphate
Activators (+): chromate (sulfur starvation and chromate treatment induce the expression of Pdc6, PDC6 mRNA level is increased more than 100fold following chromate treatment with toxic doses (0.005, 0.01, and 0.02 mM) but remains unchanged at the lower dose 0.0025 mM); Met32 protein (dependent upon Met32 protein)
Names used: PDC1 (sulfur-rich pyruvate decarboxylase); Pdc6 (sulfur-poor pyruvate decarboxylase, third minor isozyme of pyruvate decarboxylase)

Nguyen, T.; Drotar, A.M.; Monson, R.K.; Fall, R. A high affinity pyruvate decarboxylase is present in cottonwood leaf veins and petioles: a second source of leaf acetaldehyde emission? (2009), Phytochemistry, 70, 1217-1221.
Organisms: Populus deltoides
Substrates and products: 2-ketobutyric acid -> propanal + CO2; pyruvate -> acetaldehyde + CO2
KM: 0.042 mM for pyruvate (in 100 mM MES buffer (pH 5.6), 5 mM MgCl2, 1 mM dithiothreitol, and 1 mM thiamine diphosphate, at 25°C); 2.2 mM for 2-ketobutyric acid (in 100 mM MES buffer (pH 5.6), 5 mM MgCl2, 1 mM dithiothreitol, and 1 mM thiamine diphosphate, at 25°C)
Specific activity: 0.1 µmol/min/mg (crude extract, at 25°C); 14.34 µmol/min/mg (after 143fold purification, at 25°C)
Source tissue: leaf (leaf vein); petiole
pH optimum: 5.6
Purification: partially purified, ammonium sulfate precipitation and phenyl Sepharose column chromatography
Names used: PDC

Yep, A.; McLeish, M.J. Engineering the substrate binding site of benzoylformate decarboxylase (2009), Biochemistry, 48, 8387-8395.
Organisms: Zymomonas mobilis
Protein: pdc (P06672)
Substrates and products: PDC has no activity with benzoylformate; pyruvate -> acetaldehyde + CO2
Cofactors: thiamine diphosphate
Names used: PDC

Pei, X.Y.; Erixon, K.M.; Luisi, B.F.; Leeper, F.J. Structural insights into the prereaction state of pyruvate decarboxylase from Zymomonas mobilis (2010), Biochemistry, 49, 1727-1736.
Organisms: Zymomonas mobilis
Protein: pdc (P06672)
Substrates and products: pyruvate -> acetaldehyde + CO2
Cofactors: thiamine diphosphate (essential cofactor)
Crystal structure: hanging drop vapor diffusion method, using potassium fluoride (0.2 M) and PEG 3350 (20% w/v), cocrystallization of PDC with pyruvate is conducted using a reservoir solution containing potassium chloride (0.2 M), PEG 3350 (17% w/v), and xylitol (3 or 1.5%, (w/v))
Names used: PDC

Kutter, S.; Weiss, M.S.; Wille, G.; Golbik, R.; Spinka, M.; Koenig, S. Covalently bound substrate at the regulatory site of yeast pyruvate decarboxylases triggers allosteric enzyme activation (2009), J. Biol. Chem., 284, 12136-12144.
Organisms: Kluyveromyces lactis, Saccharomyces cerevisiae
Protein: PDC1 (P06169) [Saccharomyces cerevisiae]
Substrates and products: pyruvate -> acetaldehyde + CO2 [Kluyveromyces lactis, Saccharomyces cerevisiae]
Cofactors: thiamine diphosphate [Kluyveromyces lactis, Saccharomyces cerevisiae]
Variants: D28A (the mutant is almost catalytically inactive) [Kluyveromyces lactis, Saccharomyces cerevisiae]; E477Q (the mutant is almost catalytically inactive) [Kluyveromyces lactis, Saccharomyces cerevisiae]
Crystal structure: hanging drop vapor diffusion method, using 18 mM citrate/2 mM MES, pH 6.3, 2 mM dithiothreitol, 2 mM thiamine diphosphate, 2 mM MgSO4, 22.5% (w/v) PEG 2000/PEG 6000 (1:1 ratio) [Saccharomyces cerevisiae]; hanging drop vapor diffusion method, using 20 mM citrate buffer, pH 6.1, 1 mM dithiothreitol, 5 mM thiamine diphosphate, 5 mM MgSO4, 20% (w/v) PEG 2000/PEG 6000 (1:1 ratio) [Kluyveromyces lactis]
Names used: PDC [Kluyveromyces lactis, Saccharomyces cerevisiae]

Gocke, D.; Graf, T.; Brosi, H.; Frindi-Wosch, I.; Walter, L.; Müller, M.; Pohl, M. Comparative characterisation of thiamin diphosphate-dependent decarboxylases (2009), J. Mol. Catal. B, 61, 30-35.
Organisms: Acetobacter pasteurianus, Saccharomyces cerevisiae, Zymobacter palmae
Protein: strain DSMZ 10491 [Zymobacter palmae]
Natural substrates and products: pyruvate -> acetaldehyde + CO2 [Saccharomyces cerevisiae, Acetobacter pasteurianus, Zymobacter palmae]
Substrates and products: 2-oxo-4-phenylbutanoic acid -> 3-phenylpropanal + CO2 [Saccharomyces cerevisiae]; 2-oxo-4-phenylbutanoic acid -> ? [Acetobacter pasteurianus, Zymobacter palmae]; 2-oxo-5-phenylpentanoic acid -> 4-phenylbutanal + CO2 [Saccharomyces cerevisiae]; 2-oxo-5-phenylpentanoic acid -> ? [Acetobacter pasteurianus, Zymobacter palmae]; 2-oxobutanoic acid -> propanal + CO2 [Saccharomyces cerevisiae]; 2-oxobutanoic acid -> ? [Acetobacter pasteurianus, Zymobacter palmae]; 2-oxohexanoic acid -> ? [Saccharomyces cerevisiae, Acetobacter pasteurianus, Zymobacter palmae]; 2-oxohexanoic acid -> n-pentanal + CO2 [Saccharomyces cerevisiae]; 2-oxooctanoic acid -> ? [Acetobacter pasteurianus]; 2-oxooctanoic acid -> n-hexanal + CO2 [Zymobacter palmae]; 2-oxopentanoic acid -> ? [Acetobacter pasteurianus, Zymobacter palmae]; 2-oxopentanoic acid -> n-butanal + CO2 [Saccharomyces cerevisiae]; 3-(1H-indol-3-yl)-2-oxopropanoic acid -> 1H-indol-3-ylacetaldehyde + CO2 [Zymobacter palmae]; 3-(1H-indol-3-yl)-2-oxopropanoic acid -> ? [Acetobacter pasteurianus]; 3-fluoro-2-oxopropanoic acid -> ? [Acetobacter pasteurianus]; 3-fluoro-2-oxopropanoic acid -> fluoroacetaldehyde + CO2 [Zymobacter palmae]; 3-methyl-2-oxobutanoate -> ? [Acetobacter pasteurianus]; 3-methyl-2-oxopentanoic acid -> 2-methylbutanal + CO2 [Zymobacter palmae]; 3-methyl-2-oxopentanoic acid -> ? [Acetobacter pasteurianus, Zymobacter palmae]; 4-methyl-2-oxohexanoic acid -> 3-methylpentanal + CO2 [Zymobacter palmae]; 4-methyl-2-oxohexanoic acid -> ? [Acetobacter pasteurianus, Zymobacter palmae]; 4-methyl-2-oxopentanoic acid -> 3-methylbutanal + CO2 [Saccharomyces cerevisiae]; 4-methyl-2-oxopentanoic acid -> ? [Acetobacter pasteurianus]; acetaldehyde + acetaldehyde -> (S)-acetoin + ? [Saccharomyces cerevisiae, Acetobacter pasteurianus, Zymobacter palmae]; acetaldehyde + benzaldehyde -> (R)-phenylacetylcarbinol [Saccharomyces cerevisiae, Acetobacter pasteurianus, Zymobacter palmae]; does not act on phenylpyruvate [Saccharomyces cerevisiae]; even with benzaldehyde as the only substrate no benzoin can be detected, the enzyme does not produce (S)-2-hydroxypropiophenone [Acetobacter pasteurianus, Zymobacter palmae]; oxo(phenyl)acetic acid -> benzaldehyde + CO2 [Zymobacter palmae]; oxo(phenyl)acetic acid -> ? [Acetobacter pasteurianus]; Phenylpyruvate -> ? [Acetobacter pasteurianus, Zymobacter palmae]
Cofactors: thiamine diphosphate (dependent on) [Saccharomyces cerevisiae, Acetobacter pasteurianus, Zymobacter palmae]
KM: 2.5 mM for pyruvate (in 50 mM potassium phosphate buffer pH 6.5, 2.5 mM MgSO4, 0.1 mM thiamine diphosphate) [Zymobacter palmae]; 2.8 mM for pyruvate (in 50 mM potassium phosphate buffer pH 6.5, 2.5 mM MgSO4, 0.1 mM thiamine diphosphate) [Acetobacter pasteurianus]
Specific activity: 0.2 µmol/min/mg (using 2-oxo-5-phenylpentanoic acid as substrate, in 100 mM potassium phosphate buffer pH 6.5, 5 mM MgSO4, 0.1 mM thiamine diphosphate) [Saccharomyces cerevisiae]; 0.2 µmol/min/mg (using 2-oxo-5-phenylpentanoic acid as substrate, in 50 mM potassium phosphate buffer pH 6.5, 2.5 mM MgSO4, 0.1 mM thiamine diphosphate) [Zymobacter palmae]; 0.3 µmol/min/mg (using 2-oxo-4-phenylbutanoic acid as substrate, in 50 mM potassium phosphate buffer pH 6.5, 2.5 mM MgSO4, 0.1 mM thiamine diphosphate) [Acetobacter pasteurianus, Zymobacter palmae]; 0.3 µmol/min/mg (using 3-fluoro-2-oxopropanoic acid as substrate, in 50 mM potassium phosphate buffer pH 6.5, 2.5 mM MgSO4, 0.1 mM thiamine diphosphate) [Acetobacter pasteurianus]; 0.3 µmol/min/mg (using 4-methyl-2-oxopentanoic acid as substrate, in 100 mM potassium phosphate buffer pH 6.5, 5 mM MgSO4, 0.1 mM thiamine diphosphate) [Saccharomyces cerevisiae]; 0.3 µmol/min/mg (using oxo(phenyl)acetic acid as substrate, in 50 mM potassium phosphate buffer pH 6.5, 2.5 mM MgSO4, 0.1 mM thiamine diphosphate) [Zymobacter palmae]; 0.4 µmol/min/mg (using 4-methyl-2-oxohexanoic acid as substrate, in 50 mM potassium phosphate buffer pH 6.5, 2.5 mM MgSO4, 0.1 mM thiamine diphosphate) [Zymobacter palmae]; 0.5 µmol/min/mg (using 3-(1H-indol-3-yl)-2-oxopropanoic acid as substrate, in 50 mM potassium phosphate buffer pH 6.5, 2.5 mM MgSO4, 0.1 mM thiamine diphosphate) [Zymobacter palmae]; 0.6 µmol/min/mg (using 2-oxooctanoic acid as substrate, in 50 mM potassium phosphate buffer pH 6.5, 2.5 mM MgSO4, 0.1 mM thiamine diphosphate) [Zymobacter palmae]; 0.6 µmol/min/mg (using 3-fluoro-2-oxopropanoic acid as substrate, in 50 mM potassium phosphate buffer pH 6.5, 2.5 mM MgSO4, 0.1 mM thiamine diphosphate) [Zymobacter palmae]; 0.6 µmol/min/mg (using 4-methyl-2-oxohexanoic acid as substrate, in 50 mM potassium phosphate buffer pH 6.5, 2.5 mM MgSO4, 0.1 mM thiamine diphosphate) [Acetobacter pasteurianus]; 0.8 µmol/min/mg (using phenylpyruvate as substrate, in 50 mM potassium phosphate buffer pH 6.5, 2.5 mM MgSO4, 0.1 mM thiamine diphosphate) [Acetobacter pasteurianus]; 1.1 µmol/min/mg (using 11 as substrate, in 50 mM potassium phosphate buffer pH 6.5, 2.5 mM MgSO4, 0.1 mM thiamine diphosphate) [Acetobacter pasteurianus]; 1.1 µmol/min/mg (using 2-oxooctanoic acid as substrate, in 50 mM potassium phosphate buffer pH 6.5, 2.5 mM MgSO4, 0.1 mM thiamine diphosphate) [Acetobacter pasteurianus]; 1.1 µmol/min/mg (using 4-methyl-2-oxopentanoic acid as substrate, in 50 mM potassium phosphate buffer pH 6.5, 2.5 mM MgSO4, 0.1 mM thiamine diphosphate) [Acetobacter pasteurianus]; 1.7 µmol/min/mg (using 2-oxo-4-phenylbutanoic acid as substrate, in 100 mM potassium phosphate buffer pH 6.5, 5 mM MgSO4, 0.1 mM thiamine diphosphate) [Saccharomyces cerevisiae]; 1.8 µmol/min/mg (using phenylpyruvate as substrate, in 50 mM potassium phosphate buffer pH 6.5, 2.5 mM MgSO4, 0.1 mM thiamine diphosphate) [Zymobacter palmae]; 2.2 µmol/min/mg (using 3-methyl-2-oxopentanoic acid as substrate, in 50 mM potassium phosphate buffer pH 6.5, 2.5 mM MgSO4, 0.1 mM thiamine diphosphate) [Acetobacter pasteurianus]; 2.8 µmol/min/mg (using 3-methyl-2-oxopentanoic acid as substrate, in 50 mM potassium phosphate buffer pH 6.5, 2.5 mM MgSO4, 0.1 mM thiamine diphosphate) [Zymobacter palmae]; 2.8 µmol/min/mg (using 4-methyl-2-oxopentanoic acid as substrate, in 50 mM potassium phosphate buffer pH 6.5, 2.5 mM MgSO4, 0.1 mM thiamine diphosphate) [Zymobacter palmae]; 4.2 µmol/min/mg (using 2-oxohexanoic acid as substrate, in 50 mM potassium phosphate buffer pH 6.5, 2.5 mM MgSO4, 0.1 mM thiamine diphosphate) [Acetobacter pasteurianus]; 5.3 µmol/min/mg (using 2-oxohexanoic acid as substrate, in 100 mM potassium phosphate buffer pH 6.5, 5 mM MgSO4, 0.1 mM thiamine diphosphate) [Saccharomyces cerevisiae]; 6.2 µmol/min/mg (using 2-oxohexanoic acid as substrate, in 50 mM potassium phosphate buffer pH 6.5, 2.5 mM MgSO4, 0.1 mM thiamine diphosphate) [Zymobacter palmae]
Specific activity: 6.9 µmol/min/mg (using 3-methyl-2-oxobutanoate as substrate, in 100 mM potassium phosphate buffer pH 6.5, 5 mM MgSO4, 0.1 mM thiamine diphosphate) [Saccharomyces cerevisiae]; 10.4 µmol/min/mg (using 3-methyl-2-oxobutanoate as substrate, in 50 mM potassium phosphate buffer pH 6.5, 2.5 mM MgSO4, 0.1 mM thiamine diphosphate) [Zymobacter palmae]; 12.9 µmol/min/mg (using 2-oxopentanoic acid as substrate, in 50 mM potassium phosphate buffer pH 6.5, 2.5 mM MgSO4, 0.1 mM thiamine diphosphate) [Acetobacter pasteurianus]; 16.9 µmol/min/mg (using 2-oxobutanoic acid as substrate, in 100 mM potassium phosphate buffer pH 6.5, 5 mM MgSO4, 0.1 mM thiamine diphosphate) [Saccharomyces cerevisiae]; 18.8 µmol/min/mg (using 2-oxopentanoic acid as substrate, in 100 mM potassium phosphate buffer pH 6.5, 5 mM MgSO4, 0.1 mM thiamine diphosphate) [Saccharomyces cerevisiae]; 20.7 µmol/min/mg (using 2-oxopentanoic acid as substrate, in 50 mM potassium phosphate buffer pH 6.5, 2.5 mM MgSO4, 0.1 mM thiamine diphosphate) [Zymobacter palmae]; 43.4 µmol/min/mg (using pyruvate as substrate, in 100 mM potassium phosphate buffer pH 6.5, 5 mM MgSO4, 0.1 mM thiamine diphosphate) [Saccharomyces cerevisiae]; 60 µmol/min/mg (using 2-oxobutanoic acid as substrate, in 50 mM potassium phosphate buffer pH 6.5, 2.5 mM MgSO4, 0.1 mM thiamine diphosphate) [Acetobacter pasteurianus]; 85.1 µmol/min/mg (using 2-oxobutanoic acid as substrate, in 50 mM potassium phosphate buffer pH 6.5, 2.5 mM MgSO4, 0.1 mM thiamine diphosphate) [Zymobacter palmae]; 89.3 µmol/min/mg (using pyruvate as substrate, in 50 mM potassium phosphate buffer pH 6.5, 2.5 mM MgSO4, 0.1 mM thiamine diphosphate) [Acetobacter pasteurianus]; 147 µmol/min/mg (using pyruvate as substrate, in 50 mM potassium phosphate buffer pH 6.5, 2.5 mM MgSO4, 0.1 mM thiamine diphosphate) [Zymobacter palmae]
pH optimum: 3.5-6.5 [Acetobacter pasteurianus]; 5-7 [Saccharomyces cerevisiae]; 7 [Zymobacter palmae]
pH range: 4.5-8 [Zymobacter palmae]
Temperature optimum: 43 °C [Saccharomyces cerevisiae]; 55 °C [Zymobacter palmae]; 65 °C [Acetobacter pasteurianus]
pH stability: 4-9 (the enzyme is stable at pH 6.5/8.0 for several days, complete activity loss occurs within 2 h at pH 4.0 or 9.0) [Zymobacter palmae]; 5-7 (the enzyme shows no activity loss at pH 5.8-7.0 within 60 h, half-life at pH 4.0 is 2.3 h) [Acetobacter pasteurianus]; 5-8 (half-life of 80 h at pH 5, half-life of 53 h at pH 7.0, half-life of 13 h at pH 8.0) [Saccharomyces cerevisiae]
Thermal stability: 20-35 °C (half-life of 235 h at 20°C, half-life of 78 h at 30°C, half-life of 62 h at 35°C) [Saccharomyces cerevisiae]; 30-70 °C (half-life of 144 h at 30°C, 34 h at 40°C, 12 h at 50°C, 2 h at 60°C, and 0.4 h at 70°C) [Acetobacter pasteurianus]; 30-60 °C (half-life of 150 h at 30°C, 40 h at 40°C, 10 h at 50°C, and 0.4 h at 60°C) [Zymobacter palmae]